Organism: Homo sapiens
Source: CollecTRI2
Regulator class: other regulator or complex
Content: signed links from curated resources and from text mining of abstracts (ExTRI2); counts in brackets are statements of an increase or a decrease

Activated targets (2):
- EGR1 (early growth response 1): SIGNOR (2 up, 0 down); PMID 22431919
- NAB2 (NGFI-A binding protein 2): SIGNOR (2 up, 0 down); PMID 22431919

Regulator: BCAR1 (BCAR1 scaffold protein, Cas family member)
